# XAF1-XIAP complex

Organism: Homo sapiens
Source: CORUM
Cell line: HEK293 cells
Purification: anti tag coimmunoprecipitation
Reference: PMID 17613533

XAF1 mediates Survivin down-regulation through a complex containing XIAP, supporting dual roles for XAF1 in apoptosis and mitotic catastrophe.

Subunits (2):
- XAF1 (XIAP associated factor 1): XIAP-associated factor 1
- XIAP (X-linked inhibitor of apoptosis): E3 ubiquitin-protein ligase XIAP

Functions: proteasomal protein catabolic process
